Hemorrhagic destruction of the brain, subependymal calcification, and cataracts
KEGG disease H01301
Category: Nervous system disease

Hemorrhagic destruction of the brain, subependymal calcification, and cataracts (HDBSCC) is an autosomal-recessive syndrome with severe hemorrhagic destruction of the brain as a cardinal feature. A mutation in JAM3 that encodes tight-junction protein causes this syndrome.

Genes:
* JAM3 (junctional adhesion molecule 3)

Pathways:
* Tight junction (hsa04530)
* IGSF CAM signaling (hsa04517)

Networks:
* IgSF CAM signaling (nt06546)

Classification:
* Pathway-based classification of diseases > Cellular processes > nt06546  IgSF CAM signaling

Cross-references:
* OMIM: 613730

References:
* Mochida GH et al. A homozygous mutation in the tight-junction protein JAM3 causes hemorrhagic destruction of the brain, subependymal calcification, and congenital cataracts. Am J Hum Genet 87:882-9 (2010) doi:10.1016/j.ajhg.2010.10.026
